IMPACT OF ALTERED METHYLATION IN CYTOKINE SIGNALING AND PROTEASOME FUNCTION IN ALCOHOL AND VIRAL-MEDIATED DISEASES
IMPACT OF ALTERED METHYLATION IN CYTOKINE SIGNALING AND PROTEASOME FUNCTION IN ALCOHOL AND VIRAL-MEDIATED DISEASES. Kusum K. Kharbanda, et al. Alcohol Clin Exp Res. ;37(1):1-7. PMC3421055, F3

Four main participants of the methionine metabolic pathway are methionine, S-adenosylmethionine (SAM), S-adenosylhomocysteine (SAH) and homocysteine. Methionine adenosyltransferase (MAT) converts methionine to SAM, which then serves as a methyl-group donor substrate for many diverse methyltransferase-catalyzed reactions. The other product of these reactions is SAH, which is hydrolyzed to adenosine and homocysteine by S-adenosylhomocysteine hydrolase (SAHH). The methionine cycle is completed when homocysteine is remethylated back to methionine by B12-dependent methionine synthase (MS) using 5-methyltetrahydrofolate (5-methyl-THF) as a substrate. Homocysteine can also be remethylated to methionine by an alternate pathway in the liver via betainehomocysteine methyltransferase (BHMT)-catalyzed reactions with the formation of dimethylglycine (DMG). The methyltransferase, phosphatidylethanolamine methyltransferase (PEMT) catalyzes the synthesis of phosphatidylcholine (PC) from phosphatidylethanolamine (PE) and Glycine–N methyltransferase (GNMT) catalyzes the synthesis of sarcosine from glycine. Low level of proteasome inhibition down regulates several enzymes of the methionine metabolic pathway, thus reducing trans-methylation reactions.

Text mining of the figure suggests these Homo sapiens genes: BHMT, GNMT, PEMT, HLA-DRB1, PC
Text mining of the figure suggests these Mus musculus genes: thf, Bhmt, Gnmt, Pemt, pc
